Olfr1018 (MGI:MGI:3030852)
GO-CAM causal activity model. Organism: Mus musculus.

Annotated activities:
- Or2ah1 acts causally upstream of or within G protein-coupled receptor signaling pathway [PMID 14611657]
- Or2ah1 acts causally upstream of or within sensory perception of smell [PMID 14611657]
- Or2ah1 has olfactory receptor activity [PMID 14611657]
Other statements:
- Or2ah1 (located in membrane) [PMID 14611657]